Glycine receptor clustering enabled by gphnb Drer
GO-CAM causal activity model. Organism: Danio rerio.

Activities:
1. activity of gphnb [mutant phenotype: PMID 39068495]
   is causally upstream of or within glycine receptor clustering [mutant phenotype: PMID 39068495]
2. activity of gphnb [mutant phenotype: PMID 39068495]
   is causally upstream of or within taxis [mutant phenotype: PMID 39068495]

Gene products: gphnb